Organism: Homo sapiens

Regulation collected from pathway and interaction resources:
1. RUNX3 (Runt-related transcription factor 3) represses transcription of [this gene product] [TransmiR; PMID 27835887]

Target: hsa-miR-6780a-5p
Identifier: MIMAT0027460